Organism: Streptococcus gordonii str. Challis substr. CH1
Source: RegPrecise 3
Regulator type: RNA regulatory element
Size: 3 genes in 1 operons
Method: comparative genomics reconstruction; positions are relative to the first gene's start codon

Regulated operons:
- infC-rpmI-rplT. Element: GAGAAAAGCAGAAGT... at -244 (score 76.9). Genes: infC (SGO_1032): Translation initiation factor 3; rpmI (SGO_1033): LSU ribosomal protein L35p; rplT (SGO_1034): LSU ribosomal protein L20p.

Regulon: L20_leader regulon
Biological process: Ribosome biogenesis
Regulator family: RF00558
Regulog: L20_leader - Streptococcaceae
